Galactosemia III (SMP0000496, PW000472)

Organism: Homo sapiens
Category: Metabolite Pathway / Disease

Steps:
1. Adenosine triphosphate + D-Galactose => Galactose 1-phosphate + Adenosine diphosphate; catalysed by Galactokinase (GALK1); EC 2.7.1.6; in Cytoplasm
2. α-D-Glucose + Adenosine triphosphate => Glucose 6-phosphate + Adenosine diphosphate; catalysed by Glucokinase (GCK); EC 2.7.1.2; in Cytoplasm
3. Galactose 1-phosphate + Uridine diphosphate glucose <=> Glucose 1-phosphate + Uridine diphosphategalactose; catalysed by UDP-glucose 4-epimerase (GALE); in Cytoplasm
4. Glucose 1-phosphate + Uridine diphosphategalactose <=> Galactose 1-phosphate + Uridine diphosphate glucose; catalysed by Galactose-1-phosphate uridylyltransferase (GALT); EC 2.7.7.12; in Cytoplasm
5. Water + 2 NAD + Uridine diphosphate glucose => Uridine diphosphate glucuronic acid + 2 NADH; catalysed by UDP-glucose 6-dehydrogenase (UGDH); EC 1.1.1.22; in Cytoplasm
6. Uridine diphosphate glucuronic acid => Carbon dioxide + UDP-D-Xylose; catalysed by UDP-glucuronic acid decarboxylase 1 (UXS1); EC 4.1.1.35; in Golgi apparatus
7. Uridine triphosphate + Glucose 1-phosphate => Uridine diphosphate glucose + Pyrophosphate; catalysed by UTP--glucose-1-phosphate uridylyltransferase (UGP2); EC 2.7.7.9; in Cytoplasm
8. Glucose 1-phosphate <=> Glucose 6-phosphate; catalysed by Phosphoglucomutase-1 (PGM1); EC 5.4.2.2; in Cytoplasm

Linked pathways:
Galactose Metabolism (SMP0000043) via D-Galactose; Glycolysis (SMP0000040) via α-D-Glucose; Gluconeogenesis (SMP0000128) via α-D-Glucose

Proteins:
UDP-glucose 4-epimerase (GALE, Q14376); UDP-glucose 6-dehydrogenase (UGDH, O60701); UTP--glucose-1-phosphate uridylyltransferase (UGP2, Q16851); Galactose-1-phosphate uridylyltransferase (GALT, P07902); Galactokinase (GALK1, P51570); Phosphoglucomutase-1 (PGM1, P36871); Glucokinase (GCK, P35557); UDP-glucuronic acid decarboxylase 1 (UXS1, Q8NBZ7)

Metabolites:
Adenosine diphosphate; Adenosine triphosphate; Carbon dioxide; D-Galactose; Galactose 1-phosphate; Glucose 1-phosphate; Glucose 6-phosphate; NAD; NADH; Pyrophosphate; UDP-D-Xylose; Uridine diphosphate glucose; Uridine diphosphate glucuronic acid; Uridine diphosphategalactose; Uridine triphosphate; Water; α-D-Glucose

Summary:
Galactosemia III also called GALE deficiency or UDP-Galactose-4-Epimerase deficiency, is a rare inborn error of metabolism (IEM) and autosomal recessive disorder caused by either a homozygous or compound heterozygous mutation in the UDP-galactose-4-epimerase (GALE) gene. GALE catalyses the reversible conversion of UDP-galactose to UDP-glucose in galactose metabolism. Symptoms are similar to classic galactosemia, including jaundice, vomiting, hypotonia, failure to thrive, hepatomegaly, moderate generalized amino aciduria and marked galactosuria. Treatment usually includes galactose restricted diets instead of galactose free diets in the management of this disorder because unlike patients with galactokinase deficiency and classic galactosemia, patients with galactose epimerase deficiency cannot utilize the endogenous pathway for synthesis of UDP-galactose. This makes patients dependent on exogenous galactose.

References:
PMID 9700591, PMID 28247339, PMID 1354840, PMID 1871135, PMID 1511800, PMID 1530890, PMID 14702039